iso-12-OPDA
KEGG compound C23138
Also called: (15Z)-12-Oxo-9(13),15-phytodienoate; 8-[3-Oxo-2-[(Z)-pent-2-enyl]cyclopenten-1-yl]octanoic acid

[Pathways]
alpha-Linolenic acid metabolism (map00592)
Biosynthesis of secondary metabolites (map01110)
